Type: protein
Organism: Homo sapiens

Targets:
1. [this protein] up-regulates the activity of [this protein] by phosphorylation at Tyr614. PMID 9674711
2. [this protein] down-regulates the activity of CDKN1B by phosphorylation at Thr187. PMID 10389236

Regulator: EPHB3
Identifier: P54753
Protein name: Ephrin type-B receptor 3